Reaction: RCl + 2 H2O = RH + H2O2 + chloride
Not balanced or not checked.

The same reaction in each source database:
- ModelSEED: H2O2 + H+ + Cl- + RH = 2 H2O + RCl

Names: chloride:hydrogen-peroxide oxidoreductase; R00052; chloride peroxidase
EC numbers: 1.11.1.10 (chloride peroxidase)
Source identifiers: ModelSEED rxn13963
MetaNetX MNXR146834
